A compound

## Properties
Formula: C30H32O9
Exact mass: 536.2046
Mol weight: 536.57

The compound described above: Lappaol A
KEGG compound C17684

## Cross-references
PubChem: 96024025
ChEBI: 81273
KNApSAcK: C00000687
NIKKAJI: J18.313J
